alpha-pinene (part 13 of 25)
Homo sapiens, Comparative Toxicogenomics Database, MeSH C005451

- [Air Pollutants results in increased abundance of [Acrolein co-treated with methacrylaldehyde co-treated with alpha-pinene co-treated with Ozone]] which results in increased oxidation of METTL17 mRNA (PMID 32699268)
- [Acrolein co-treated with methacrylaldehyde co-treated with alpha-pinene co-treated with Ozone] results in decreased expression of METTL18 mRNA (PMID 32699268)
- [Air Pollutants results in increased abundance of [Acrolein co-treated with methacrylaldehyde co-treated with alpha-pinene co-treated with Ozone]] which results in decreased expression of METTL18 mRNA (PMID 32699268)
- [Acrolein co-treated with methacrylaldehyde co-treated with alpha-pinene co-treated with Ozone] results in increased expression of METTL8 mRNA (PMID 32699268)
- [Air Pollutants results in increased abundance of [Acrolein co-treated with methacrylaldehyde co-treated with alpha-pinene co-treated with Ozone]] which results in increased expression of METTL8 mRNA (PMID 32699268)
- [Acrolein co-treated with methacrylaldehyde co-treated with alpha-pinene co-treated with Ozone] results in increased oxidation of MFN1 mRNA (PMID 32699268)
- [Air Pollutants results in increased abundance of [Acrolein co-treated with methacrylaldehyde co-treated with alpha-pinene co-treated with Ozone]] which results in increased oxidation of MFN1 mRNA (PMID 32699268)
- [Acrolein co-treated with methacrylaldehyde co-treated with alpha-pinene co-treated with Ozone] results in increased expression of MFSD8 mRNA (PMID 32699268)
- [Air Pollutants results in increased abundance of [Acrolein co-treated with methacrylaldehyde co-treated with alpha-pinene co-treated with Ozone]] which results in increased expression of MFSD8 mRNA (PMID 32699268)
- [Acrolein co-treated with methacrylaldehyde co-treated with alpha-pinene co-treated with Ozone] results in increased oxidation of MGAT1 mRNA (PMID 32699268)
- [Air Pollutants results in increased abundance of [Acrolein co-treated with methacrylaldehyde co-treated with alpha-pinene co-treated with Ozone]] which results in increased oxidation of MGAT1 mRNA (PMID 32699268)
- [Acrolein co-treated with methacrylaldehyde co-treated with alpha-pinene co-treated with Ozone] results in decreased expression of MIA3 mRNA (PMID 32699268)
- [Air Pollutants results in increased abundance of [Acrolein co-treated with methacrylaldehyde co-treated with alpha-pinene co-treated with Ozone]] which results in decreased expression of MIA3 mRNA (PMID 32699268)
- [Acrolein co-treated with methacrylaldehyde co-treated with alpha-pinene co-treated with Ozone] results in increased expression of and results in increased oxidation of MIB2 mRNA (PMID 32699268)
- [Air Pollutants results in increased abundance of [Acrolein co-treated with methacrylaldehyde co-treated with alpha-pinene co-treated with Ozone]] which results in increased expression of and results in increased oxidation of MIB2 mRNA (PMID 32699268)
- [Acrolein co-treated with methacrylaldehyde co-treated with alpha-pinene co-treated with Ozone] results in increased oxidation of MICU1 mRNA (PMID 32699268)
- [Air Pollutants results in increased abundance of [Acrolein co-treated with methacrylaldehyde co-treated with alpha-pinene co-treated with Ozone]] which results in increased oxidation of MICU1 mRNA (PMID 32699268)
- [Acrolein co-treated with methacrylaldehyde co-treated with alpha-pinene co-treated with Ozone] results in increased oxidation of MIEF1 mRNA (PMID 32699268)
- [Air Pollutants results in increased abundance of [Acrolein co-treated with methacrylaldehyde co-treated with alpha-pinene co-treated with Ozone]] which results in increased oxidation of MIEF1 mRNA (PMID 32699268)
- [Acrolein co-treated with methacrylaldehyde co-treated with alpha-pinene co-treated with Ozone] affects the expression of MIER3 mRNA (PMID 32699268)
- [Air Pollutants results in increased abundance of [Acrolein co-treated with methacrylaldehyde co-treated with alpha-pinene co-treated with Ozone]] which affects the expression of MIER3 mRNA (PMID 32699268)
- [Acrolein co-treated with methacrylaldehyde co-treated with alpha-pinene co-treated with Ozone] results in increased expression of MIF4GD mRNA (PMID 32699268)
- [Air Pollutants results in increased abundance of [Acrolein co-treated with methacrylaldehyde co-treated with alpha-pinene co-treated with Ozone]] which results in increased expression of MIF4GD mRNA (PMID 32699268)
- [Acrolein co-treated with methacrylaldehyde co-treated with alpha-pinene co-treated with Ozone] results in decreased expression of MIGA1 mRNA (PMID 32699268)
- [Air Pollutants results in increased abundance of [Acrolein co-treated with methacrylaldehyde co-treated with alpha-pinene co-treated with Ozone]] which results in decreased expression of MIGA1 mRNA (PMID 32699268)
- [Acrolein co-treated with methacrylaldehyde co-treated with alpha-pinene co-treated with Ozone] results in increased oxidation of MIIP mRNA (PMID 32699268)
- [Air Pollutants results in increased abundance of [Acrolein co-treated with methacrylaldehyde co-treated with alpha-pinene co-treated with Ozone]] which results in increased oxidation of MIIP mRNA (PMID 32699268)
- [Acrolein co-treated with methacrylaldehyde co-treated with alpha-pinene co-treated with Ozone] results in decreased expression of MIR100HG mRNA (PMID 32699268)
- [Air Pollutants results in increased abundance of [Acrolein co-treated with methacrylaldehyde co-treated with alpha-pinene co-treated with Ozone]] which results in decreased expression of MIR100HG mRNA (PMID 32699268)
- [Acrolein co-treated with methacrylaldehyde co-treated with alpha-pinene co-treated with Ozone] results in decreased expression of MIR17HG mRNA (PMID 32699268)
- [Air Pollutants results in increased abundance of [Acrolein co-treated with methacrylaldehyde co-treated with alpha-pinene co-treated with Ozone]] which results in decreased expression of MIR17HG mRNA (PMID 32699268)
- [Acrolein co-treated with methacrylaldehyde co-treated with alpha-pinene co-treated with Ozone] results in increased expression of MIR205HG mRNA (PMID 32699268)
- [Air Pollutants results in increased abundance of [Acrolein co-treated with methacrylaldehyde co-treated with alpha-pinene co-treated with Ozone]] which results in increased expression of MIR205HG mRNA (PMID 32699268)
- [Acrolein co-treated with methacrylaldehyde co-treated with alpha-pinene co-treated with Ozone] results in decreased expression of MIR22HG mRNA (PMID 32699268)
- [Air Pollutants results in increased abundance of [Acrolein co-treated with methacrylaldehyde co-treated with alpha-pinene co-treated with Ozone]] which results in decreased expression of MIR22HG mRNA (PMID 32699268)
- [Acrolein co-treated with methacrylaldehyde co-treated with alpha-pinene co-treated with Ozone] results in increased expression of MIRLET7A1HG mRNA (PMID 32699268)
- [Air Pollutants results in increased abundance of [Acrolein co-treated with methacrylaldehyde co-treated with alpha-pinene co-treated with Ozone]] which results in increased expression of MIRLET7A1HG mRNA (PMID 32699268)
- [Acrolein co-treated with methacrylaldehyde co-treated with alpha-pinene co-treated with Ozone] affects the expression of MITF mRNA (PMID 32699268)
- [Air Pollutants results in increased abundance of [Acrolein co-treated with methacrylaldehyde co-treated with alpha-pinene co-treated with Ozone]] which affects the expression of MITF mRNA (PMID 32699268)
- [Acrolein co-treated with methacrylaldehyde co-treated with alpha-pinene co-treated with Ozone] results in increased oxidation of MKI67 mRNA (PMID 32699268)
- [Air Pollutants results in increased abundance of [Acrolein co-treated with methacrylaldehyde co-treated with alpha-pinene co-treated with Ozone]] which results in increased oxidation of MKI67 mRNA (PMID 32699268)
- [Acrolein co-treated with methacrylaldehyde co-treated with alpha-pinene co-treated with Ozone] results in decreased expression of MKLN1 mRNA (PMID 32699268)
- [Air Pollutants results in increased abundance of [Acrolein co-treated with methacrylaldehyde co-treated with alpha-pinene co-treated with Ozone]] which results in decreased expression of MKLN1 mRNA (PMID 32699268)
- [Acrolein co-treated with methacrylaldehyde co-treated with alpha-pinene co-treated with Ozone] results in increased oxidation of MKS1 mRNA (PMID 32699268)
- [Air Pollutants results in increased abundance of [Acrolein co-treated with methacrylaldehyde co-treated with alpha-pinene co-treated with Ozone]] which results in increased oxidation of MKS1 mRNA (PMID 32699268)
- [Acrolein co-treated with methacrylaldehyde co-treated with alpha-pinene co-treated with Ozone] affects the expression of and affects the oxidation of MLH1 mRNA (PMID 32699268)
- [Air Pollutants results in increased abundance of [Acrolein co-treated with methacrylaldehyde co-treated with alpha-pinene co-treated with Ozone]] which affects the expression of and affects the oxidation of MLH1 mRNA (PMID 32699268)
- [Acrolein co-treated with methacrylaldehyde co-treated with alpha-pinene co-treated with Ozone] results in increased expression of and results in increased oxidation of MME mRNA (PMID 32699268)
- [Air Pollutants results in increased abundance of [Acrolein co-treated with methacrylaldehyde co-treated with alpha-pinene co-treated with Ozone]] which results in increased expression of and results in increased oxidation of MME mRNA (PMID 32699268)
- [Acrolein co-treated with methacrylaldehyde co-treated with alpha-pinene co-treated with Ozone] results in increased oxidation of MOB1A mRNA (PMID 32699268)
- [Air Pollutants results in increased abundance of [Acrolein co-treated with methacrylaldehyde co-treated with alpha-pinene co-treated with Ozone]] which results in increased oxidation of MOB1A mRNA (PMID 32699268)
- [Acrolein co-treated with methacrylaldehyde co-treated with alpha-pinene co-treated with Ozone] results in decreased expression of and results in increased oxidation of MOB3C mRNA (PMID 32699268)
- [Air Pollutants results in increased abundance of [Acrolein co-treated with methacrylaldehyde co-treated with alpha-pinene co-treated with Ozone]] which results in decreased expression of and results in increased oxidation of MOB3C mRNA (PMID 32699268)
- [Acrolein co-treated with methacrylaldehyde co-treated with alpha-pinene co-treated with Ozone] results in increased expression of MOCS1 mRNA (PMID 32699268)
- [Air Pollutants results in increased abundance of [Acrolein co-treated with methacrylaldehyde co-treated with alpha-pinene co-treated with Ozone]] which results in increased expression of MOCS1 mRNA (PMID 32699268)
- [Acrolein co-treated with methacrylaldehyde co-treated with alpha-pinene co-treated with Ozone] results in increased expression of and results in increased oxidation of MOGS mRNA (PMID 32699268)
- [Air Pollutants results in increased abundance of [Acrolein co-treated with methacrylaldehyde co-treated with alpha-pinene co-treated with Ozone]] which results in increased expression of and results in increased oxidation of MOGS mRNA (PMID 32699268)
- [Acrolein co-treated with methacrylaldehyde co-treated with alpha-pinene co-treated with Ozone] results in decreased expression of and results in increased oxidation of MON2 mRNA (PMID 32699268)
- [Air Pollutants results in increased abundance of [Acrolein co-treated with methacrylaldehyde co-treated with alpha-pinene co-treated with Ozone]] which results in decreased expression of and results in increased oxidation of MON2 mRNA (PMID 32699268)
- [Acrolein co-treated with methacrylaldehyde co-treated with alpha-pinene co-treated with Ozone] results in increased oxidation of MORC3 mRNA (PMID 32699268)
- [Air Pollutants results in increased abundance of [Acrolein co-treated with methacrylaldehyde co-treated with alpha-pinene co-treated with Ozone]] which results in increased oxidation of MORC3 mRNA (PMID 32699268)
- [Acrolein co-treated with methacrylaldehyde co-treated with alpha-pinene co-treated with Ozone] results in increased expression of MORN2 mRNA (PMID 32699268)
- [Air Pollutants results in increased abundance of [Acrolein co-treated with methacrylaldehyde co-treated with alpha-pinene co-treated with Ozone]] which results in increased expression of MORN2 mRNA (PMID 32699268)
- [Acrolein co-treated with methacrylaldehyde co-treated with alpha-pinene co-treated with Ozone] results in increased expression of MOV10 mRNA (PMID 32699268)
- [Air Pollutants results in increased abundance of [Acrolein co-treated with methacrylaldehyde co-treated with alpha-pinene co-treated with Ozone]] which results in increased expression of MOV10 mRNA (PMID 32699268)
- [Acrolein co-treated with methacrylaldehyde co-treated with alpha-pinene co-treated with Ozone] results in increased expression of MPDZ mRNA (PMID 32699268)
- [Air Pollutants results in increased abundance of [Acrolein co-treated with methacrylaldehyde co-treated with alpha-pinene co-treated with Ozone]] which results in increased expression of MPDZ mRNA (PMID 32699268)
- [Acrolein co-treated with methacrylaldehyde co-treated with alpha-pinene co-treated with Ozone] results in increased oxidation of MPP1 mRNA (PMID 32699268)
- [Air Pollutants results in increased abundance of [Acrolein co-treated with methacrylaldehyde co-treated with alpha-pinene co-treated with Ozone]] which results in increased oxidation of MPP1 mRNA (PMID 32699268)
- [Acrolein co-treated with methacrylaldehyde co-treated with alpha-pinene co-treated with Ozone] results in increased expression of MPP2 mRNA (PMID 32699268)
- [Air Pollutants results in increased abundance of [Acrolein co-treated with methacrylaldehyde co-treated with alpha-pinene co-treated with Ozone]] which results in increased expression of MPP2 mRNA (PMID 32699268)
- [Acrolein co-treated with methacrylaldehyde co-treated with alpha-pinene co-treated with Ozone] results in increased oxidation of MPRIP mRNA (PMID 32699268)
- [Air Pollutants results in increased abundance of [Acrolein co-treated with methacrylaldehyde co-treated with alpha-pinene co-treated with Ozone]] which results in increased oxidation of MPRIP mRNA (PMID 32699268)
- [Acrolein co-treated with methacrylaldehyde co-treated with alpha-pinene co-treated with Ozone] results in decreased expression of MPST mRNA (PMID 32699268)
- [Air Pollutants results in increased abundance of [Acrolein co-treated with methacrylaldehyde co-treated with alpha-pinene co-treated with Ozone]] which results in decreased expression of MPST mRNA (PMID 32699268)
- [Acrolein co-treated with methacrylaldehyde co-treated with alpha-pinene co-treated with Ozone] results in increased expression of and results in increased oxidation of MRC2 mRNA (PMID 32699268)
- [Air Pollutants results in increased abundance of [Acrolein co-treated with methacrylaldehyde co-treated with alpha-pinene co-treated with Ozone]] which results in increased expression of and results in increased oxidation of MRC2 mRNA (PMID 32699268)
- [Acrolein co-treated with methacrylaldehyde co-treated with alpha-pinene co-treated with Ozone] results in increased oxidation of MRFAP1 mRNA (PMID 32699268)
- [Air Pollutants results in increased abundance of [Acrolein co-treated with methacrylaldehyde co-treated with alpha-pinene co-treated with Ozone]] which results in increased oxidation of MRFAP1 mRNA (PMID 32699268)
- [Acrolein co-treated with methacrylaldehyde co-treated with alpha-pinene co-treated with Ozone] results in increased expression of MROH1 mRNA (PMID 32699268)
- [Air Pollutants results in increased abundance of [Acrolein co-treated with methacrylaldehyde co-treated with alpha-pinene co-treated with Ozone]] which results in increased expression of MROH1 mRNA (PMID 32699268)
- [Acrolein co-treated with methacrylaldehyde co-treated with alpha-pinene co-treated with Ozone] results in increased oxidation of MRPL3 mRNA (PMID 32699268)
- [Air Pollutants results in increased abundance of [Acrolein co-treated with methacrylaldehyde co-treated with alpha-pinene co-treated with Ozone]] which results in increased oxidation of MRPL3 mRNA (PMID 32699268)
- [Acrolein co-treated with methacrylaldehyde co-treated with alpha-pinene co-treated with Ozone] results in increased oxidation of MRPL38 mRNA (PMID 32699268)
- [Air Pollutants results in increased abundance of [Acrolein co-treated with methacrylaldehyde co-treated with alpha-pinene co-treated with Ozone]] which results in increased oxidation of MRPL38 mRNA (PMID 32699268)
- [Acrolein co-treated with methacrylaldehyde co-treated with alpha-pinene co-treated with Ozone] results in increased oxidation of MRPL4 mRNA (PMID 32699268)
- [Air Pollutants results in increased abundance of [Acrolein co-treated with methacrylaldehyde co-treated with alpha-pinene co-treated with Ozone]] which results in increased oxidation of MRPL4 mRNA (PMID 32699268)
- [Acrolein co-treated with methacrylaldehyde co-treated with alpha-pinene co-treated with Ozone] results in decreased expression of MRPL42 mRNA (PMID 32699268)
- [Air Pollutants results in increased abundance of [Acrolein co-treated with methacrylaldehyde co-treated with alpha-pinene co-treated with Ozone]] which results in decreased expression of MRPL42 mRNA (PMID 32699268)
- [Acrolein co-treated with methacrylaldehyde co-treated with alpha-pinene co-treated with Ozone] results in increased oxidation of MRPL58 mRNA (PMID 32699268)
- [Air Pollutants results in increased abundance of [Acrolein co-treated with methacrylaldehyde co-treated with alpha-pinene co-treated with Ozone]] which results in increased oxidation of MRPL58 mRNA (PMID 32699268)
- [Acrolein co-treated with methacrylaldehyde co-treated with alpha-pinene co-treated with Ozone] results in increased expression of MRPS16 mRNA (PMID 32699268)
- [Air Pollutants results in increased abundance of [Acrolein co-treated with methacrylaldehyde co-treated with alpha-pinene co-treated with Ozone]] which results in increased expression of MRPS16 mRNA (PMID 32699268)
- [Acrolein co-treated with methacrylaldehyde co-treated with alpha-pinene co-treated with Ozone] results in increased oxidation of MRPS27 mRNA (PMID 32699268)
- [Air Pollutants results in increased abundance of [Acrolein co-treated with methacrylaldehyde co-treated with alpha-pinene co-treated with Ozone]] which results in increased oxidation of MRPS27 mRNA (PMID 32699268)
- [Acrolein co-treated with methacrylaldehyde co-treated with alpha-pinene co-treated with Ozone] results in increased oxidation of MRPS6 mRNA (PMID 32699268)
- [Air Pollutants results in increased abundance of [Acrolein co-treated with methacrylaldehyde co-treated with alpha-pinene co-treated with Ozone]] which results in increased oxidation of MRPS6 mRNA (PMID 32699268)
- [Acrolein co-treated with methacrylaldehyde co-treated with alpha-pinene co-treated with Ozone] results in increased oxidation of MRPS7 mRNA (PMID 32699268)
- [Air Pollutants results in increased abundance of [Acrolein co-treated with methacrylaldehyde co-treated with alpha-pinene co-treated with Ozone]] which results in increased oxidation of MRPS7 mRNA (PMID 32699268)
- [Acrolein co-treated with methacrylaldehyde co-treated with alpha-pinene co-treated with Ozone] results in increased expression of MRRF mRNA (PMID 32699268)
- [Air Pollutants results in increased abundance of [Acrolein co-treated with methacrylaldehyde co-treated with alpha-pinene co-treated with Ozone]] which results in increased expression of MRRF mRNA (PMID 32699268)
- [Acrolein co-treated with methacrylaldehyde co-treated with alpha-pinene co-treated with Ozone] results in increased oxidation of MSI2 mRNA (PMID 32699268)
- [Air Pollutants results in increased abundance of [Acrolein co-treated with methacrylaldehyde co-treated with alpha-pinene co-treated with Ozone]] which results in increased oxidation of MSI2 mRNA (PMID 32699268)
- [Acrolein co-treated with methacrylaldehyde co-treated with alpha-pinene co-treated with Ozone] results in decreased expression of MSL3 mRNA (PMID 32699268)
- [Air Pollutants results in increased abundance of [Acrolein co-treated with methacrylaldehyde co-treated with alpha-pinene co-treated with Ozone]] which results in decreased expression of MSL3 mRNA (PMID 32699268)
- [Acrolein co-treated with methacrylaldehyde co-treated with alpha-pinene co-treated with Ozone] results in increased expression of MTA1 mRNA (PMID 32699268)
- [Air Pollutants results in increased abundance of [Acrolein co-treated with methacrylaldehyde co-treated with alpha-pinene co-treated with Ozone]] which results in increased expression of MTA1 mRNA (PMID 32699268)
- [Acrolein co-treated with methacrylaldehyde co-treated with alpha-pinene co-treated with Ozone] results in decreased expression of MTAP mRNA (PMID 32699268)
- [Air Pollutants results in increased abundance of [Acrolein co-treated with methacrylaldehyde co-treated with alpha-pinene co-treated with Ozone]] which results in decreased expression of MTAP mRNA (PMID 32699268)
- [Acrolein co-treated with methacrylaldehyde co-treated with alpha-pinene co-treated with Ozone] results in increased oxidation of MTCH2 mRNA (PMID 32699268)
- [Air Pollutants results in increased abundance of [Acrolein co-treated with methacrylaldehyde co-treated with alpha-pinene co-treated with Ozone]] which results in increased oxidation of MTCH2 mRNA (PMID 32699268)
- [Acrolein co-treated with methacrylaldehyde co-treated with alpha-pinene co-treated with Ozone] results in increased oxidation of MTERF4 mRNA (PMID 32699268)
- [Air Pollutants results in increased abundance of [Acrolein co-treated with methacrylaldehyde co-treated with alpha-pinene co-treated with Ozone]] which results in increased oxidation of MTERF4 mRNA (PMID 32699268)
- [Acrolein co-treated with methacrylaldehyde co-treated with alpha-pinene co-treated with Ozone] results in increased oxidation of MTFR1 mRNA (PMID 32699268)
- [Air Pollutants results in increased abundance of [Acrolein co-treated with methacrylaldehyde co-treated with alpha-pinene co-treated with Ozone]] which results in increased oxidation of MTFR1 mRNA (PMID 32699268)
- [Acrolein co-treated with methacrylaldehyde co-treated with alpha-pinene co-treated with Ozone] results in increased oxidation of MTIF2 mRNA (PMID 32699268)
- [Air Pollutants results in increased abundance of [Acrolein co-treated with methacrylaldehyde co-treated with alpha-pinene co-treated with Ozone]] which results in increased oxidation of MTIF2 mRNA (PMID 32699268)
- [Acrolein co-treated with methacrylaldehyde co-treated with alpha-pinene co-treated with Ozone] results in increased oxidation of MTMR14 mRNA (PMID 32699268)
- [Air Pollutants results in increased abundance of [Acrolein co-treated with methacrylaldehyde co-treated with alpha-pinene co-treated with Ozone]] which results in increased oxidation of MTMR14 mRNA (PMID 32699268)
- [Acrolein co-treated with methacrylaldehyde co-treated with alpha-pinene co-treated with Ozone] results in increased oxidation of MTMR4 mRNA (PMID 32699268)
- [Air Pollutants results in increased abundance of [Acrolein co-treated with methacrylaldehyde co-treated with alpha-pinene co-treated with Ozone]] which results in increased oxidation of MTMR4 mRNA (PMID 32699268)
- [Acrolein co-treated with methacrylaldehyde co-treated with alpha-pinene co-treated with Ozone] results in decreased expression of MTSS1 mRNA (PMID 32699268)
- [Air Pollutants results in increased abundance of [Acrolein co-treated with methacrylaldehyde co-treated with alpha-pinene co-treated with Ozone]] which results in decreased expression of MTSS1 mRNA (PMID 32699268)
- [Acrolein co-treated with methacrylaldehyde co-treated with alpha-pinene co-treated with Ozone] results in increased oxidation of MTSS2 mRNA (PMID 32699268)
- [Air Pollutants results in increased abundance of [Acrolein co-treated with methacrylaldehyde co-treated with alpha-pinene co-treated with Ozone]] which results in increased oxidation of MTSS2 mRNA (PMID 32699268)
- [Acrolein co-treated with methacrylaldehyde co-treated with alpha-pinene co-treated with Ozone] results in increased expression of MTUS1 mRNA (PMID 32699268)
- [Air Pollutants results in increased abundance of [Acrolein co-treated with methacrylaldehyde co-treated with alpha-pinene co-treated with Ozone]] which results in increased expression of MTUS1 mRNA (PMID 32699268)
- [Acrolein co-treated with methacrylaldehyde co-treated with alpha-pinene co-treated with Ozone] results in increased oxidation of MUS81 mRNA (PMID 32699268)
- [Air Pollutants results in increased abundance of [Acrolein co-treated with methacrylaldehyde co-treated with alpha-pinene co-treated with Ozone]] which results in increased oxidation of MUS81 mRNA (PMID 32699268)
- [Acrolein co-treated with methacrylaldehyde co-treated with alpha-pinene co-treated with Ozone] results in increased oxidation of MUTYH mRNA (PMID 32699268)
- [Air Pollutants results in increased abundance of [Acrolein co-treated with methacrylaldehyde co-treated with alpha-pinene co-treated with Ozone]] which results in increased oxidation of MUTYH mRNA (PMID 32699268)
- [Acrolein co-treated with methacrylaldehyde co-treated with alpha-pinene co-treated with Ozone] results in increased oxidation of MX1 mRNA (PMID 32699268)
- [Air Pollutants results in increased abundance of [Acrolein co-treated with methacrylaldehyde co-treated with alpha-pinene co-treated with Ozone]] which results in increased oxidation of MX1 mRNA (PMID 32699268)
- [Acrolein co-treated with methacrylaldehyde co-treated with alpha-pinene co-treated with Ozone] results in decreased expression of MXD1 mRNA (PMID 32699268)
- [Air Pollutants results in increased abundance of [Acrolein co-treated with methacrylaldehyde co-treated with alpha-pinene co-treated with Ozone]] which results in decreased expression of MXD1 mRNA (PMID 32699268)
- [Acrolein co-treated with methacrylaldehyde co-treated with alpha-pinene co-treated with Ozone] results in increased expression of MXD3 mRNA (PMID 32699268)
- [Air Pollutants results in increased abundance of [Acrolein co-treated with methacrylaldehyde co-treated with alpha-pinene co-treated with Ozone]] which results in increased expression of MXD3 mRNA (PMID 32699268)
- [Acrolein co-treated with methacrylaldehyde co-treated with alpha-pinene co-treated with Ozone] results in decreased expression of MXI1 mRNA (PMID 32699268)
- [Air Pollutants results in increased abundance of [Acrolein co-treated with methacrylaldehyde co-treated with alpha-pinene co-treated with Ozone]] which results in decreased expression of MXI1 mRNA (PMID 32699268)
- [Acrolein co-treated with methacrylaldehyde co-treated with alpha-pinene co-treated with Ozone] results in increased oxidation of MYBBP1A mRNA (PMID 32699268)
- [Air Pollutants results in increased abundance of [Acrolein co-treated with methacrylaldehyde co-treated with alpha-pinene co-treated with Ozone]] which results in increased oxidation of MYBBP1A mRNA (PMID 32699268)
- [Acrolein co-treated with methacrylaldehyde co-treated with alpha-pinene co-treated with Ozone] results in decreased expression of and results in increased oxidation of MYC mRNA (PMID 32699268)
- [Air Pollutants results in increased abundance of [Acrolein co-treated with methacrylaldehyde co-treated with alpha-pinene co-treated with Ozone]] which results in decreased expression of and results in increased oxidation of MYC mRNA (PMID 32699268)
- [Acrolein co-treated with methacrylaldehyde co-treated with alpha-pinene co-treated with Ozone] results in increased expression of MYCBP mRNA (PMID 32699268)
- [Air Pollutants results in increased abundance of [Acrolein co-treated with methacrylaldehyde co-treated with alpha-pinene co-treated with Ozone]] which results in increased expression of MYCBP mRNA (PMID 32699268)
- [Acrolein co-treated with methacrylaldehyde co-treated with alpha-pinene co-treated with Ozone] results in increased expression of MYL6 mRNA (PMID 32699268)
- [Air Pollutants results in increased abundance of [Acrolein co-treated with methacrylaldehyde co-treated with alpha-pinene co-treated with Ozone]] which results in increased expression of MYL6 mRNA (PMID 32699268)
- [Acrolein co-treated with methacrylaldehyde co-treated with alpha-pinene co-treated with Ozone] results in increased oxidation of MYLK mRNA (PMID 32699268)
- [Air Pollutants results in increased abundance of [Acrolein co-treated with methacrylaldehyde co-treated with alpha-pinene co-treated with Ozone]] which results in increased oxidation of MYLK mRNA (PMID 32699268)
- [Acrolein co-treated with methacrylaldehyde co-treated with alpha-pinene co-treated with Ozone] results in increased oxidation of MYO10 mRNA (PMID 32699268)
- [Air Pollutants results in increased abundance of [Acrolein co-treated with methacrylaldehyde co-treated with alpha-pinene co-treated with Ozone]] which results in increased oxidation of MYO10 mRNA (PMID 32699268)
- [Acrolein co-treated with methacrylaldehyde co-treated with alpha-pinene co-treated with Ozone] results in increased expression of MYO1C mRNA (PMID 32699268)
